Thiothixene Drug Metabolism Action Pathway (PW145486)

Organism: Homo sapiens
Category: Drug Action

Compounds and other labels in the diagram:
Thiothixene